Caption: The biosynthetic pathway of SSEA3, Globo-H, and SSEA4, showing the role of β3GalT5 in the pathway.
Paper: Signaling pathway of globo-series glycosphingolipids and β1,3-galactosyltransferase V (β3GalT5) in breast cancer. Po-Kai Chuang, et al. Proc Natl Acad Sci U S A. 2019 Feb 26;116(9):3518-3523. PMC6397564, S1
Pathway figure: The biosynthetic pathway of SSEA3, Globo-H, and SSEA4, showing the role of B3GalT5 in the pathway
